One subsystem of iEC1364_W, a genome-scale metabolic model of Escherichia coli W: 10 reactions and 13 genes.
The model file names no subsystems; reactions are grouped by the subsystem or pathway that their identifiers have in BiGG, VMH, KEGG or MetaCyc, so a group may be only a fragment of its pathway.

1. Alanine racemase, EC 5.1.1.1
   L-Alanine <=> D-Alanine  (cytosol)
   Genes: dadX [ECW_m1275] or alr [ECW_m4418]
   Rhea 20252, 20251; KEGG R00401; MetaNetX MNXR95693

2. D-Amino acid dehydrogenase, EC 1.4.99.1
   D-Alanine + FAD + H2O => FADH2 + Ammonium + Pyruvate  (cytosol)
   Genes: dadA [ECW_m1274]
   MetaNetX MNXR97073

3. L-alanine transaminase, EC 2.6.1.2
   2-Oxoglutarate + L-Alanine <=> L-Glutamate + Pyruvate  (cytosol)
   Genes: yfbQ [ECW_m2479] or yfdZ [ECW_m2612]
   Rhea 19453, 19455; KEGG R00258; MetaNetX MNXR95698

4. Aspartate transaminase, EC 2.6.1.1
   2-Oxoglutarate + L-Aspartate <=> L-Glutamate + Oxaloacetate  (cytosol)
   Genes: aspC [ECW_m1038]
   Rhea 21824, 21827; KEGG R00355; MetaNetX MNXR96079

5. L-asparaginase, EC 3.5.1.38, 3.5.5.4, 3.5.1.1
   L-Asparagine + H2O => L-Aspartate + Ammonium  (periplasm)
   Genes: ansB [ECW_m3215]
   Rhea 21017, 21019; KEGG R00485; MetaNetX MNXR96056

6. Valine-pyruvate aminotransferase, EC 2.6.1.66
   3-Methyl-2-oxobutanoate + L-Alanine => Pyruvate + L-Valine  (cytosol)
   Genes: avtA [ECW_m3846]
   Rhea 22915, 22914; KEGG R01215; MetaNetX MNXR105217

7. L-asparaginase, EC 3.5.1.38, 3.5.5.4, 3.5.1.1
   L-Asparagine + H2O => L-Aspartate + Ammonium  (cytosol)
   Genes: ansA [ECW_m1936] or iaaA [ECW_m0886]
   Rhea 21017, 21019; KEGG R00485; MetaNetX MNXR96056

8. Asparagine synthase (glutamine-hydrolysing), EC 6.3.5.4
   L-Aspartate + ATP + L-Glutamine + H2O => AMP + L-Asparagine + L-Glutamate + H+ + Diphosphate  (cytosol)
   Genes: asnB [ECW_m0725]
   Rhea 12231, 12229; KEGG R00578; MetaNetX MNXR96059

9. Asparagine synthetase, EC 6.3.1.1, 6.3.5.4
   L-Aspartate + ATP + Ammonium => AMP + L-Asparagine + H+ + Diphosphate  (cytosol)
   Genes: asnA [ECW_m4047]
   Rhea 11372, 11375; KEGG R00483; MetaNetX MNXR96060

10. L-aspartase, EC 4.3.1.1
   L-Aspartate => Fumarate + Ammonium  (cytosol)
   Genes: aspA [ECW_m4500]
   Rhea 16603, 16604; KEGG R00490; MetaNetX MNXR96099

Genes: dadX, alr, yfbQ, yfdZ, ansA, iaaA, ansB, asnB, asnA, aspA, aspC, dadA, avtA

Subsystem: Alanine and Aspartate Metabolism